Curated chemical-gene interactions, Comparative Toxicogenomics Database
Organism: Rattus norvegicus

Effects on cell and tissue processes:
- the compound results in increased cell death, in Liver, Cell Line, Tumor (PMID 7380136)
- Reserpine promotes the reaction [the compound results in increased cell death], in Liver, Cell Line, Tumor (PMID 7380136)

Compound: 1-(gamma-chloropropyl)-2-chloromethylpiperidine (MeSH C025056)
